MNXR207257: reaction in the MetaNetX namespace

Reaction: hydrogencarbonate [side 1] + S-Glutathionyl-Ethacrynic-Acid [side 1] + estrone 3-sulfate [side 2] = hydrogencarbonate [side 2] + S-Glutathionyl-Ethacrynic-Acid [side 2] + estrone 3-sulfate [side 1]
Mass and charge balanced. Transport between compartments.
Compounds:
- hydrogencarbonate (MNXM1094693; chebi:17544), CHO3, charge -1, SMILES [H]OC(=O)[O-]
- S-Glutathionyl-Ethacrynic-Acid (MNXM1372797; vmhM:HC02201), C23H25Cl2N3O9S, charge -1, SMILES C=C(CC)C(=O)C1=C(Cl)C(Cl)=C(OCC(=O)SC[C@H](N=C([O-])CCC(N)C([O])=O)C(O)=NCC(=O)O)C=C1
- estrone 3-sulfate (MNXM727399; chebi:60050), C18H21O5S, charge -1, SMILES C[C@]12CC[C@@H]3C4=C(C=C(OS(=O)(=O)[O-])C=C4)CC[C@H]3[C@@H]1CCC2=O

The same reaction in each source database:
- VMH r2226: Bicarbonate [cytosol] + estrone 3-sulfate(1-) [extracellular] + S-Glutathionyl-Ethacrynic-Acid [cytosol] => Bicarbonate [extracellular] + estrone 3-sulfate(1-) [cytosol] + S-Glutathionyl-Ethacrynic-Acid [extracellular]
